Organism: Haloarcula marismortui ATCC 43049
Source: RegPrecise 3
Regulator type: Transcription factor
Size: 12 genes in 7 operons
Method: comparative genomics reconstruction; positions are relative to the first gene's start codon

Regulated operons:
- cobN-cbiC-cbiJ. Site: AATACAACCATACTTGTATT at -46 (score 5.9). Genes: cobN (rrnAC3019): CobN component of cobalt chelatase involved in B12 biosynthesis; cbiC (rrnAC3020): Cobalt-precorrin-8x methylmutase (EC 5.4.1.2); cbiJ (rrnAC3021): Cobalt-precorrin-6y C5-methyltransferase (EC 2.1.1.-).
- cbiD-II. Site: AAAACAACTCAGCTTGTTTT at -37 (score 5.4). Genes: cbiD-II (rrnAC3023): B12 biosynthesis-related protein, possible CbiD equivalent.
- cbiT-cbiL-cbiF-cbiG. Site: AATACAACCAAAATTGTTTT at -46 (score 5.7). Genes: cbiT (rrnAC2998): Cobalt-precorrin-6y C15-methyltransferase [decarboxylating] (EC 2.1.1.-); cbiL (rrnAC3000): Cobalt-precorrin-2 C20-methyltransferase (EC 2.1.1.130); cbiF (rrnAC3001): Cobalt-precorrin-4 C11-methyltransferase (EC 2.1.1.133); cbiG (rrnAC3003): Cobalamin biosynthesis protein CbiG.
- cbiH. Site: AGTACAAGCACAATTGTTTT at -20 (score 5.5). Genes: cbiH (rrnAC3005): Cobalt-precorrin-3b C17-methyltransferase.
- cbtA. Site: TTTACAATCTTACTTGTTCT at -245 (score 5.1). Genes: cbtA (rrnAC3015): Predicted cobalt transporter CbtA.
- cbtB. Site: TTTACAATCTTACTTGTTCT at -39 (score 5.1). Genes: cbtB (rrnAC3016): Cobalt transporter subunit CbtB, putative.
- chlID. Site: AATACAAGTATGGTTGTATT at -9 (score 5.9). Genes: chlID (rrnAC3018): ChlI component of cobalt chelatase involved in B12 biosynthesis / ChlD component of cobalt chelatase involved in B12 biosynthesis.

Regulon: CblR regulon
Biological process: Cobalamin biosynthesis
Regulog: CblR - Halobacteriales
